# tolazoline
Type: synthetic organic, approved drug

Targets:
α2A-adrenoceptor [ADRA2A] (antagonist; pKi 6.7; human; PMID 9605427)
α2B-adrenoceptor [ADRA2B] (antagonist, non-selective; pKi 5.5; human; PMID 9605427)
α2C-adrenoceptor [ADRA2C] (antagonist, non-selective; pKi 5.4; human; PMID 9605427)